# Mucopolysaccharidosis type III
KEGG disease H00130
Category: Inherited metabolic disorder, Lysosomal disease

Mucopolysaccharidosis type III (MPS3) is an autosomal recessive lysosomal storage disorder caused by a defect in one of the four enzyme genes involved in glycosaminoglycan degradation. The defect results in the accumulation of heparan sulfate in many organs, as well as elevated metabolite levels in urine. Common signs and symptoms include mental retardation, behavior and aggression problems, and seizures.

[Genes]
* (MPS3A) SGSH (N-sulfoglucosamine sulfohydrolase)
* (MPS3B) NAGLU (N-acetyl-alpha-glucosaminidase)
* (MPS3C) HGSNAT (heparan-alpha-glucosaminide N-acetyltransferase)
* (MPS3D) GNS (glucosamine (N-acetyl)-6-sulfatase)

[Pathways]
* Glycosaminoglycan degradation (hsa00531)
* Lysosome (hsa04142)

[Networks]
* Glycosaminoglycan degradation (nt06012)

[Parent group]
* Mucopolysaccharidosis
* Lysosomal storage disease

[Subgroups]
* Sanfilippo A syndrome (MPS3A)
* Sanfilippo B syndrome (MPS3B)
* Sanfilippo C syndrome (MPS3C)
* Sanfilippo D syndrome (MPS3D)

[Classification]
* Human diseases in ICD-11 classification > 05 Endocrine, nutritional or metabolic diseases > Metabolic disorders > Inborn errors of metabolism > 5C56  Lysosomal diseases
* Pathway-based classification of diseases > Glycan/glycoprotein metabolism > nt06012  Glycosaminoglycan degradation

[Cross-references]
* ICD-11: 5C56.3Y
* MeSH: D009084
* OMIM: 252900 252920 252930 252940

[References]
* Valstar MJ et al. Sanfilippo syndrome: a mini-review. J Inherit Metab Dis 31:240-52 (2008) doi:10.1007/s10545-008-0838-5
* Diez-Roux G and Ballabio A. Sulfatases and human disease. Annu Rev Genomics Hum Genet 6:355-79 (2005) doi:10.1146/annurev.genom.6.080604.162334
* Heese BA. Current strategies in the management of lysosomal storage diseases. Semin Pediatr Neurol 15:119-26 (2008) doi:10.1016/j.spen.2008.05.005
* Blanch L et al. Molecular defects in Sanfilippo syndrome type A. Hum Mol Genet 6:787-91 (1997) PMID:9158154 [MPS3A]
* Zhao HG et al. The molecular basis of Sanfilippo syndrome type B. Proc Natl Acad Sci U S A 93:6101-5 (1996) PMID:8650226 [MPS3B]
* Fan X et al. Identification of the gene encoding the enzyme deficient in mucopolysaccharidosis IIIC (Sanfilippo disease type C). Am J Hum Genet 79:738-44 (2006) PMID:16960811 [MPS3C]
* Mok A et al. Genomic basis of mucopolysaccharidosis type IIID (MIM 252940) revealed by sequencing of GNS encoding N-acetylglucosamine-6-sulfatase. Genomics 81:1-5 (2003) PMID:12573255 [MPS3D]
